Hcst: innate immunity interactions
Curated in InnateDB. Organism: Mus musculus.

- Klrk1 physically associate with Hcst (physical association). anti bait coimmunoprecipitation, T cell, PMID 12426565
- Klrk1, Hcst, Tyrobp forms a complex (complex assembly). anti bait coimmunoprecipitation, natural killer cell, PMID 12426565